# olodaterol
Type: synthetic organic, approved drug

Targets:
1. β1-adrenoceptor [ADRB1] (agonist; pKi 6.4; human; PMID 40887869)
2. β1-adrenoceptor [ADRB1] (agonist; pEC50 8.2-8.6; human; PMID 40887869)
3. β2-adrenoceptor [ADRB2] (agonist; pKi 8.7; human; PMID 40887869)
4. β2-adrenoceptor [ADRB2] (agonist, selective; pEC50 9.4-10.0; human; PMID 20371707, 40887869)